Phloroglucinol
Cricetulus griseus, Comparative Toxicogenomics Database, MeSH D010696

Phloroglucinol results in decreased expression of protein modified form:
- CASP3, CASP9, MAP2K4, PARP1 (PMID 20188716)

Phloroglucinol results in increased expression of protein:
- BCL2, GCLC (PMID 20188716)
